Gluconeogenesis in Klebsiella variicola (strain 342) (Klebsiella pneumoniae)

Class: Carbohydrate biosynthesis

Member: Fructose-1,6-bisphosphatase class 1, gene fbp (KPK_5039), UniProt B5Y2X3, EC 3.1.3.11
  beta-D-fructose 1,6-bisphosphate + H2O = beta-D-fructose 6-phosphate + phosphate [RHEA:11064]
  Cofactors: Mg(2+)
  Location: Cytoplasm
  Evidence for the pathway: by sequence model
Member: Glucose-6-phosphate isomerase, gene pgi (KPK_5259), UniProt B5XY03, EC 5.3.1.9
  alpha-D-glucose 6-phosphate = beta-D-fructose 6-phosphate [RHEA:11816]
  Location: Cytoplasm
  Evidence for the pathway: by sequence model
